Curated chemical-gene interactions, Comparative Toxicogenomics Database
Organism: Drosophila melanogaster

The compound results in increased expression of mRNA:
- Hsp26, Hsp60A, Hsp83 (PMID 19118569)
- Hsp70Bc (PMID 20188393)

The compound results in increased activity of protein:
- Cat, Sod1, Trxr1 (PMID 19118569)

Interactions in context:
- Benzene affects the reaction [the compound results in increased activity of CAT protein] (PMID 20188393)
- [Toluene co-treated with Benzene] affects the reaction [the compound results in increased activity of CAT protein] (PMID 20188393)
- [Toluene co-treated with the compound] affects the reaction [Benzene results in increased activity of CAT protein] (PMID 20188393)
- the compound affects the reaction [Benzene results in increased activity of CAT protein] (PMID 20188393)
- [the compound co-treated with Benzene] affects the reaction [Toluene results in increased activity of CAT protein] (PMID 20188393)
- [the compound co-treated with Toluene] affects the reaction [Benzene results in increased activity of CAT protein] (PMID 20188393)
- Benzene affects the reaction [the compound results in increased expression of HSP26 mRNA] (PMID 20188393)
- [Toluene co-treated with Benzene] affects the reaction [the compound results in increased expression of HSP26 mRNA] (PMID 20188393)
- [Toluene co-treated with the compound] affects the reaction [Benzene results in increased expression of HSP26 mRNA] (PMID 20188393)
- the compound affects the reaction [Benzene results in increased expression of HSP26 mRNA] (PMID 20188393)
- [the compound co-treated with Benzene] affects the reaction [Toluene results in increased expression of HSP26 mRNA] (PMID 20188393)
- [the compound co-treated with Toluene] affects the reaction [Benzene results in increased expression of HSP26 mRNA] (PMID 20188393)
- Benzene affects the reaction [the compound results in increased expression of HSP70BC mRNA] (PMID 20188393)
- [Toluene co-treated with Benzene] affects the reaction [the compound results in increased expression of HSP70BC mRNA] (PMID 20188393)
- [Toluene co-treated with the compound] affects the reaction [Benzene results in increased expression of HSP70BC mRNA] (PMID 20188393)
- the compound affects the reaction [Benzene results in increased expression of HSP70BC mRNA] (PMID 20188393)
- [the compound co-treated with Benzene] affects the reaction [Toluene results in increased expression of HSP70BC mRNA] (PMID 20188393)
- [the compound co-treated with Toluene] affects the reaction [Benzene results in increased expression of HSP70BC mRNA] (PMID 20188393)
- Benzene affects the reaction [the compound results in increased expression of HSP83 mRNA] (PMID 20188393)
- [Toluene co-treated with Benzene] affects the reaction [the compound results in increased expression of HSP83 mRNA] (PMID 20188393)
- [Toluene co-treated with the compound] affects the reaction [Benzene results in increased expression of HSP83 mRNA] (PMID 20188393)
- the compound affects the reaction [Benzene results in increased expression of HSP83 mRNA] (PMID 20188393)
- [the compound co-treated with Benzene] affects the reaction [Toluene results in increased expression of HSP83 mRNA] (PMID 20188393)
- [the compound co-treated with Toluene] affects the reaction [Benzene results in increased expression of HSP83 mRNA] (PMID 20188393)
- Benzene affects the reaction [the compound results in increased activity of SOD1 protein] (PMID 20188393)
- [Toluene co-treated with Benzene] affects the reaction [the compound results in increased activity of SOD1 protein] (PMID 20188393)
- [Toluene co-treated with the compound] affects the reaction [Benzene results in increased activity of SOD1 protein] (PMID 20188393)
- the compound affects the reaction [Benzene results in increased activity of SOD1 protein] (PMID 20188393)
- [the compound co-treated with Benzene] affects the reaction [Toluene results in increased activity of SOD1 protein] (PMID 20188393)
- [the compound co-treated with Toluene] affects the reaction [Benzene results in increased activity of SOD1 protein] (PMID 20188393)

Compound: Xylenes (MeSH D014992)
